Pathway figure: Schematic mechanisms of action for drugs involved in the three arms of the TORAVA trial
Paper: A serum metabolomic fingerprint of bevacizumab and temsirolimus combination as first-line treatment of metastatic renal cell carcinoma. Elodie Jobard, et al. Br J Cancer. 2015 Oct 20;113(8):1148-1157. PMC4647878, Figure 4
Candidate Homo sapiens genes, from OCR of the figure and alias matching: JAK1, TK2, VHL, MTOR, ELL, STAT1, STAT2

Caption: Schematic mechanisms of action for drugs involved in the three arms of the TORAVA trial. Bevacizumab, a recombinant humanised monoclonal antibody, binds to human vascular endothelial growth factor (VEGF) and prevents the interaction of VEGF to its receptors on the surface of endothelial cells. Cancer cells tend to overexpress VEGF, which stimulates angiogenesis, facilitating cancer growth and metastasis. Bevacizumab suppresses angiogenesis by inhibition of molecular pathways of MAP and PI3K/AKT. Temsirolimus, an ester analogue of rapamycin, is an inhibitor of mTOR (mammalian target of rapamycin) that binds to intracellular FKBP protein, and the protein–drug complex inhibit the activity of mTOR. mTOR is a crucial regulator of cell growth and proliferation through its ability to integrate signals from nutrients and growth factor stimuli. Inhibition of mTOR activity results in a G1 growth arrest in treated tumour cells. When mTOR is inhibited, its ability to phosphorylate p70S6 kinase (p70S6k) and 4E binding protein-1 (4E-BP1), which are downstream of mTOR in the PI3 kinase/AKT pathway, is blocked. Interferon-α-2a, a sterile protein product for use by injection, binds to type I interferon receptors (IFNAR1 and IFNAR2c), which upon dimerisation activates two JAKs (Janus kinases): JAK1 and TYK2. These transphosphorylate themselves and phosphorylate the receptors. The phosphorylated INFAR receptor then binds to STAT1 and STAT2 (signal transducers and activators of transcription), which dimerise and activate multiple immunomodulatory and antiviral proteins. Sunitinib is an oral, smallmolecule, multi-targeted inhibitor of receptor tyrosine kinases (e.g., platelet-derived growth factor receptors (PDGFR) and vascular endothelial growth factor receptors (VEGFR)), some of which are implicated in tumour growth, pathologic angiogenesis, and metastatic progression of cancer. PI3K: Phosphatidylinositol-4,5-biphosphate-3-kinase; MAP: Mitogen-activating protein kinase 1; AMPK1: AMP-activated kinase-1; Raf: Raf protein kinase; AKT: Anaplastic Lymphoma Kinase; HIF-1α: hypoxia-inducible factor (HIF)-α; VHL gene: von Hippel–Lindau gene.
